Phosphatidylglycerol biosynthesis in Homo sapiens (Human)

Class: Phospholipid metabolism

Sub-pathway: phosphatidylglycerol from CDP-diacylglycerol
Step 1 of 2: CDP-diacylglycerol--glycerol-3-phosphate 3-phosphatidyltransferase, mitochondrial, gene PGS1, UniProt Q32NB8, EC 2.7.8.5
  a CDP-1,2-diacyl-sn-glycerol + sn-glycerol 3-phosphate = a 1,2-diacyl-sn-glycero-3-phospho-(1'-sn-glycero-3'-phosphate) + CMP + H(+) [RHEA:12593]
  Regulation: Activated by calcium and magnesium and inhibited by other bivalent cations.
  Location: Mitochondrion
  Function: Functions in the biosynthesis of the anionic phospholipids phosphatidylglycerol and cardiolipin.
Step 2 of 2: Phosphatidylglycerophosphatase and protein-tyrosine phosphatase 1, gene PTPMT1, UniProt Q8WUK0, EC 3.1.3.27, 3.1.3.16, 3.1.3.48
  a 1,2-diacyl-sn-glycero-3-phospho-(1'-sn-glycero-3'-phosphate) + H2O => a 1,2-diacyl-sn-glycero-3-phospho-(1'-sn-glycerol) + phosphate [RHEA:33751] PMID:24709986
  O-phospho-L-tyrosyl-[protein] + H2O => L-tyrosyl-[protein] + phosphate [RHEA:10684]
  O-phospho-L-seryl-[protein] + H2O => L-seryl-[protein] + phosphate [RHEA:20629]
  O-phospho-L-threonyl-[protein] + H2O => L-threonyl-[protein] + phosphate [RHEA:47004]
  1,2-di-(9Z-octadecenoyl)-sn-glycero-3-phospho-(1'-sn-glycerol-3'-phosphate) + H2O => 1,2-di-(9Z-octadecenoyl)-sn-glycero-3-phospho-(1'-sn-glycerol) + phosphate [RHEA:42304]
  1,2-dioctanoyl-sn-glycero-3-phospho-(1D-myo-inositol-5-phosphate) + H2O => 1,2-dioctanoyl-sn-glycero-3-phospho-(1D-myo-inositol) + phosphate [RHEA:42308]
  a 1-acyl-2-hexanoyl-sn-glycero-3-phospho-(1D-myo-inositol-5-phosphate) + H2O => a 1-acyl-2-hexanoyl-sn-glycero-3-phospho-(1D-myo-inositol) + phosphate [RHEA:42320]
  1,2-dibutyryl-sn-glycero-3-phospho-(1D-myo-inositol-5-phosphate) + H2O => 1,2-dibutyryl-sn-glycero-3-phospho-(1D-myo-inositol) + phosphate [RHEA:42584]
  Location: Mitochondrion inner membrane; Peripheral membrane protein; Matrix side
  Function: Lipid phosphatase which dephosphorylates phosphatidylglycerophosphate (PGP) to phosphatidylglycerol (PG) (By similarity). PGP is an essential intermediate in the biosynthetic pathway of cardiolipin, a mitochondrial-specific phospholipid regulating the membrane integrity and activities of the organelle (PubMed:39279645). Has also been shown to display phosphatase activity toward phosphoprotein substrates, specifically mediates dephosphorylation of mitochondrial proteins, thereby playing an essential role in ATP production (By similarity). Has probably a preference for proteins phosphorylated on Ser and/or Thr residues compared to proteins phosphorylated on Tyr residues (By similarity). Probably involved in regulation of insulin secretion in pancreatic beta cells (By similarity). Prevents intrinsic apoptosis, by regulating mitochondrial membrane integrity (PubMed:24709986, PubMed:39279645).
  Evidence for the pathway: by similarity
